Basic processes for maintaining mitochondrial homeostasis
Targeting mitochondrial homeostasis as a cancer treatment strategy: current status and future prospects. Honglin Zhong, et al. Mol Cancer. 2026;25(NA). PMC12918107, F2

Basic processes for maintaining mitochondrial homeostasis. The figure illustrates the key mechanisms involved in mitochondrial homeostasis, divided into four main processes. 1) Mitochondrial Energy Metabolism and Signal Transduction: The figure shows essential metabolic pathways, including glycolysis, TCA cycle, and oxidative phosphorylation, as well as important lipid and protein metabolism. It also highlights signal transduction pathways involved in regulating cell death and gene expression, among others. 2) Mitochondrial Quality Control: Mitochondrial quality control mechanisms, such as fission, fusion, mitophagy, mitochondrial transfer, and the unfolded protein response (UPRmt), are depicted to maintain mitochondrial integrity and function. 3) Mitochondrial DNA: The diagram highlights the role of mitochondrial DNA (mtDNA) in encoding key proteins and the enzymes required for mitochondrial activities. 4) Ion Homeostasis: Ion balance, including calcium and metal ions (iron, copper), is critical for maintaining mitochondrial function and supporting energy production. (Created in Biorender)

Candidate Homo sapiens genes, from OCR of the figure and alias matching: UBB, PINK1, NRF1, MT-TA, MFN2, MFN1, OPA1, FES
